A lipid-related gene of Homo sapiens (LIPID MAPS Proteome Database).

EC Number: 2.3.2.2
Summary: The enzyme encoded by this gene is a type I gamma-glutamyltransferase that catalyzes the transfer of the glutamyl moiety of glutathione to a variety of amino acids and dipeptide acceptors. The enzyme is composed of a heavy chain and a light chain, which are derived from a single precursor protein. It is expressed in tissues involved in absorption and secretion and may contribute to the etiology of diabetes and other metabolic disorders. Multiple alternatively spliced variants have been identified. There are a number of related genes present on chromosomes 20 and 22, and putative pseudogenes for this gene on chromosomes 2, 13, and 22. [provided by RefSeq, Jan 2014]
Catalytic Activity: A (5-L-glutamyl)-peptide + an amino acid = a peptide + a 5-L-glutamyl amino acid.
Catalytic Activity: Glutathione + H(2)O = L-cysteinylglycine + L- glutamate.
Catalytic Activity: Leukotriene C(4) + H(2)O = leukotriene D(4) + L-glutamate.
Disease: Glutathionuria (GLUTH) [MIM
Enzyme Regulation: Activated by autocatalytic cleavage.
Function: Cleaves the gamma-glutamyl bond of extracellular glutathione (gamma-Glu-Cys-Gly), glutathione conjugates, and other gamma-glutamyl compounds. The metabolism of glutathione releases free glutamate and the dipeptide, cysteinyl-glycine, which is hydrolyzed to cysteine and glycine by dipeptidases. In the presence of high concentrations of dipeptides and some amino acids, can also catalyze a transpeptidation reaction, transferring the gamma-glutamyl moiety to an acceptor amino acid to form a new gamma-glutamyl compound. Initiates extracellular glutathione (GSH) breakdown, provides cells with a local cysteine supply and contributes to maintain intracellular GSH level. It is part of the cell antioxidant defense mechanism. Isoform 3 seems to be inactive. {ECO
Pathway: Sulfur metabolism; glutathione metabolism.
Ptm: Cleaved by autocatalysis into a large and a small subunit and the autocatalytic cleavage is essential to the functional activation of the enzyme.
Ptm: N-glycosylated on both chains. Contains hexoses, hexosamines and sialic acid residues. Glycosylation profiles tested in kidney and liver tissues reveal the presence of tissue-specific and site- specific glycan composition, despite the overlap in composition among the N-glycans. A total of 36 glycan compositions, with 40 unique structures are observed. Up to 15 different glycans are observed at a single site, with site-specific variation in glycan composition. The difference in glycosylation profiles in the 2 tissues do not affect the enzyme activity. {ECO
Similarity: Belongs to the gamma-glutamyltransferase family.
Subcellular Location: Cell membrane {ECO
Subunit: Heterodimer composed of the light and heavy chains. The active site is located in the light chain.
Tissue Specificity: Detected in fetal and adult kidney and liver, adult pancreas, stomach, intestine, placenta and lung. Isoform 3 is lung-specific. There are several other tissue-specific forms that arise from alternative promoter usage but that produce the same protein.
BioCyc pathways: leukotriene biosynthesis
Reactome pathways: Aflatoxin activation and detoxification; Synthesis of Leukotrienes (LT) and Eoxins (EX)
GO function: gamma-glutamyltransferase activity (IDA); glutathione hydrolase activity (IDA)
GO process: arachidonic acid metabolic process (TAS); cellular amino acid metabolic process (TAS); cysteine biosynthetic process (ISS); glutamate metabolic process (IDA); glutathione biosynthetic process (ISS); glutathione catabolic process (IDA); glutathione derivative biosynthetic process (TAS); glutathione metabolic process (TAS); leukotriene biosynthetic process (IMP); leukotriene metabolic process (TAS); regulation of immune system process (ISS); regulation of inflammatory response (ISS); small molecule metabolic process (TAS); spermatogenesis (ISS); xenobiotic metabolic process (TAS); zymogen activation (IDA)
GO component: anchored component of external side of plasma membrane (TAS); extracellular space (IDA); extracellular vesicular exosome (IDA); integral component of membrane (IEA); plasma membrane (IDA)
Domains: Gamma-glutamyltranspeptidase; Nucleophile aminohydrolases, N-terminal

The entry described above is GGT1, gamma-glutamyltransferase 1 (Homo sapiens).